# VMP1
Organism: Homo sapiens
Identifier: Q96GC9
Protein name: Vacuole membrane protein 1

Regulation collected from pathway and interaction resources:
1. Signalling regulators without a cited paper, each activates VMP1: ATG13, PIGU, TP53INP2 [KEGG]
2. FOXA1 (Hepatocyte nuclear factor 3-alpha) regulates transcription of VMP1 [PAZAR, ReMap, DoRothEA confidence B; PMID 21572391]
3. FOXO3 (Forkhead box protein O3) represses transcription of VMP1 [GOA; PMID 20371612]
4. FOXP3 (Forkhead box protein P3) regulates transcription of VMP1 [HTRIdb; PMID 20554955]
5. GLI3 (Transcription activator GLI3) induces transcription of VMP1 [ExTRI, TRRUST, DoRothEA confidence D; PMID 22535956]
6. HIF1A (Hypoxia-inducible factor 1-alpha) induces transcription of VMP1 [GOA; PMID 24983504]
7. PPARA (Peroxisome proliferator-activated receptor alpha) represses transcription of VMP1 [GOA; PMID 21636785]
8. STAT1 (Signal transducer and activator of transcription 1-alpha/beta) regulates transcription of VMP1 [PAZAR, ReMap, DoRothEA confidence B; PMID 17558387]
9. STAT6 (Signal transducer and activator of transcription 6) regulates transcription of VMP1 [PAZAR; PMID 21828071]
10. Transcription factors without a cited paper, each regulates transcription of VMP1: E2F1 [PAZAR, ReMap, RegNetwork, TRED, DoRothEA confidence A]
11. hsa-miR-210-3p targets the mRNA of VMP1 [miRTarBase; PMID 22144109, 24632577]
12. Binding partners, no direction known: ERGIC3 [HINT, HuRI, IntAct; PMID 33961781, 32296183]

Intercellular roles and location: intracellular, plasma membrane, transmembrane